MNXR121100: reaction in the MetaNetX namespace

Reaction: (2-aminobenzoyl)acetyl-CoA (MNXM162336) = 4-hydroxy-2(1H)-quinolone (MNXM4364) + CoA (MNXM727276)
Mass and charge balanced.

The same reaction in each source database:
- MetaCyc RXN-17704: (2-aminobenzoyl)acetyl-CoA => 4-hydroxyquinolin-2(1H)-one + coenzyme A
- ModelSEED rxn42145: (2-aminobenzoyl)acetyl-CoA = CoA + 4-Hydroxy-2-quinolone
